# Ketoacyl reductase (B6264_18570, UniProt A0A1E7MYM6)

Organism: not recorded

## Reactions catalysed
18-Carbamoyl-3,5,7,9,11,13,15,17-octaoxooctadecanoyl-[acp] + NADPH + Hydrogen Ion <=> 18-Carbamoyl-9-hydroxy-3,5,7,11,13,15,17-octaoxo-octadecanoyl-[acp] + NADP